MNXR173305: Protein-N(pai)-phosphohistidine:sugar N(pai)-phosphotransferase

Reaction: alpha-D-mannose 6-phosphate (MNXM1364108) + 2 H(+) (MNXM1) + Protein histidine (MNXM3704) = beta-D-mannose (MNXM731842) + Protein N(pi)-phospho-L-histidine (MNXM90093)
Mass and charge balanced.
EC numbers: 2.7.1.69 (Transferred entry: 2.7.1.191, 2.7.1.192, 2.7.1.193, 2.7.1.194, 2.7.1.195, 2.7.1.196, 2.7.1.197, 2.7.1.198, 2.7.1.199, 2.7.1.200, 2.7.1.201, 2.7.1.202, 2.7.1.203, 2.7.1.204, 2.7.1.205, 2.7.1.206, 2.7.1.207 and 2.7.1.208)

The same reaction in each source database:
- ModelSEED rxn15351 (Protein-N(pai)-phosphohistidine:sugar N(pai)-phosphotransferase; R02630): beta-D-Mannose + Protein N-pros-phosphohistidine = D-mannose-6-phosphate + Protein histidine
